# 1,2-dihydronaphthalene-1,2-diol,NADPH:oxygen oxidoreductase (RH-hydroxylating or -epoxidizing)
KEGG reaction R07016

Equation:
1,2-Dihydronaphthalene-1,2-diol + NADPH + Oxygen + H+ <=> 1,2-Dihydroxy-3,4-epoxy-1,2,3,4-tetrahydronaphthalene + NADP+ + H2O

Compounds:
  H2O (C00001, H2O)
  NADPH (C00005, C21H30N7O17P3)
  NADP+ (C00006, C21H29N7O17P3)
  Oxygen (C00007, O2)
  H+ (C00080, H)
  1,2-Dihydronaphthalene-1,2-diol (C06205, C10H10O2)
  1,2-Dihydroxy-3,4-epoxy-1,2,3,4-tetrahydronaphthalene (C14784, C10H10O3)

Substrate-product pairs:
  NADPH / NADP+ (RC00001)
  1,2-Dihydronaphthalene-1,2-diol / 1,2-Dihydroxy-3,4-epoxy-1,2,3,4-tetrahydronaphthalene (RC01727)

Pathways:
  Metabolism of xenobiotics by cytochrome P450 (map00980)

Comment:
  cytochrome P450
